Signed pathway graph from NCI-PID. Organism: Homo sapiens.

- Calcineurin A alpha-beta B1/CABIN1 is a complex of CABIN1, Calcineurin A alpha-beta B1
- CaM/Ca2+ is a complex of CALM1, Ca2+
- Calcineurin A alpha-beta B1/CHP1 is a complex of CaM/Ca2+, CHP, Calcineurin A alpha-beta B1
- CaM/Ca2+/Calcineurin A alpha-beta B1 is a complex of CaM/Ca2+, CHP, Calcineurin A alpha-beta B1
- CaM/Ca2+/Calcineurin A alpha-beta B1 activates or gives rise to (+) NFAT1-c-4-active
- Calcineurin A alpha-beta B1/FKBP12/FK506 is a complex of Ca2+, FKBP12/FK506, Calcineurin A alpha-beta B1
- POU2F1 activates transcription of (+) IL3
- Calcineurin A alpha-beta B1/AKAP79/PKA is a complex of PRKACA, AKAP79, Calcineurin A alpha-beta B1
- Calcineurin A alpha-beta B1/DSCR1 is a complex of RCAN1, Calcineurin A alpha-beta B1
- Calcineurin A alpha-beta B1/DSCR1L1 is a complex of RCAN2, Calcineurin A alpha-beta B1
- Serine/Threonine Kinases activates or gives rise to (+) NFAT1-c-4
- NFAT1-c-4 activates or gives rise to (+) NFAT1-c-4-active
- Jun/NFAT1-c-4/p21SNFT is a complex of BATF3, NFAT1-c-4-active, JUN, FOS
- AP-1/NFAT1-c-4 is a complex of ICER1, BATF3, NFAT1-c-4-active, JUN, FOS
- AP-1/NFAT1-c-4 activates transcription of (+) IFNG; IL2RA; CD40LG; FASLG; IL2; CSF2; PTGS2; IL4; IL3
- NFAT1-c-4/ICER1 is a complex of ICER1, NFAT1-c-4-active, JUN, FOS
- NFAT1-c-4/ICER1 represses transcription of (-) IL2
- JunB/Fra1/NFAT1-c-4 is a complex of NFAT1-c-4-active, FOSL1, JUNB

Genes (23): AKAP5, BATF3, CABIN1, CALM1, CD40LG, CHP1, CSF2, FASLG, FOS, FOSL1, IFNG, IL2, IL2RA, IL3, IL4, JUN, JUNB, POU2F1, PRKACA, PTGS2, RCAN1, RCAN2, RHOV

Pathway: Calcium signaling in the CD4+ TCR pathway